Text mining of the figure suggests these Homo sapiens genes: IL1B, TLR2, SYK, CCL2
Text mining of the figure suggests these Mus musculus genes: Tlr2, Syk, Cxcl10, Ccl2

Caption: The possible figure according to the results, to illustrate the role of OEBD-1 in S. aureus-infected macrophage, the OEBD-1 promotion macrophage phagocytosed S. aureus via Syk-PI-3K-AKT pathway. Furthermore, OEBD-1 activated TLR2 to upregulated cytokines and chemokines expression via Syk-PI-3K-AKT-NF-κB pathway.
Paper: Equus β-Defensin-1 Regulates Innate IMMUNE Response in S. aureus-Infected Mouse Monocyte Macrophage. Le Pei, et al. Animals (Basel). 2022 Nov;12(21):2958. PMC9654823, F6
Pathway figure: Equus Beta-Defensin-1 Regulates Innate IMMUNE Response in S. aureus-Infected Mouse Monocyte Macrophage
